MNXR120463: reaction in the MetaNetX namespace

Reaction: 4-amino-2-(methanethioyl)-5-oxo-3-sulfanylpyrrolidine-2-carboxyl-[HlmE non-ribosomal peptide synthetase] = a (2E)-2-[(2E)-2-azanidyl-3-sulfanylprop-2-enamido]-3-[HlmE non-ribosomal peptide synthetase]
Mass and charge balanced.

The same reaction in each source database:
- MetaCyc RXN-16877: a (2E)-2-[(2E)-2-azanidyl-3-sulfanylprop-2-enamido]-3-[HlmE non-ribosomal peptide synthetase] => 4-amino-2-(methanethioyl)-5-oxo-3-sulfanylpyrrolidine-2-carboxyl-[HlmE non-ribosomal peptide synthetase]
- ModelSEED rxn46810: 2 H+ + Cys-Cys-HlmE = 4N-2mthio-5oxo-3Spyrrolidine-2-COOH-HlmE
